Text mining of the figure suggests these Homo sapiens genes: SMAD1, ID1, SMAD4
Text mining of the figure suggests these Mus musculus genes: Smad1, Id1, Smad4

Caption: Schematic representation of the intracellular mechanisms by which miR-193a may mediate E2-induces vasculogenesis. (A) E2 promotes vasculogenesis by downregulating miR-193a expression, thus blocking miR-193a inhibitory actions on AKT-phosphorylation and VEGF expression. (B) miR-193a also inhibits the TFGβ signaling pathway. By reducing miR-193a expression, E2 reverses the suppressing effects of miR-193a on ALK1 and ID1 expression and induces microvessel formation
Paper: Estradiol Downregulates MicroRNA-193a to Mediate Its Angiogenic Actions. Lisa Rigassi, et al. Cells. 2025 Aug;14(15). PMC12346790, F15
Pathway figure: Intracellular mechanisms by which miR-193a may mediate E2-induces vasculogenesis
